# Naronapride dihydrochloride (USAN)
KEGG drug D09934

[Properties]
Formula: C27H41ClN4O5. 2HCl
Exact mass: 608.2299
Mol weight: 610.0131

[Efficacy]
Prokinetic, Serotonin receptor agonist

[Targets]
HTR4

[Pathways of the targets]
Calcium signaling pathway (hsa04020)
Neuroactive ligand-receptor interaction (hsa04080)
Serotonergic synapse (hsa04726)

[Interactions]
Drug interaction

[Class]
Gastrointestinal agent
DG01763  Propulsive

[Classification]
Target-based classification of drugs > G Protein-coupled receptors > Rhodopsin family > Serotonin > HTR4

[Comment]
Treatment of gastric disorders
Chemical structure group: DG01335

[Cross-references]
CAS: 860169-57-9
PubChem: 135626668
ChEMBL: CHEMBL2105706
LigandBox: D09934
